Dual Roles of the Activin Signaling Pathway in Pancreatic Cancer
Dual Roles of the Activin Signaling Pathway in Pancreatic Cancer. Wanglong Qiu, et al. Biomedicines. 2021 Jul;9(7):821. PMC8301451, F1

The activin/TGFβ signaling network in pancreatic cancer. The canonical signaling axis of the TGF-β superfamily members is Smad4-dependent, while the non-canonical signaling is Smad4-independent. ACVR1B/ALK4 is the major type I receptor for the activin signaling pathway, while TGFRB1/ALK5 and ACVR1/ALK2 are the major type I receptors for TGFβ and BMP signaling, respectively. In the canonical activin signaling, the pathway is activated by the binding of activins to one of the two type II receptors, ACVR2A or ACVR2B, which then recruit a type 1 receptor, such as ACVR1B/ALK4. The activated ACVR1B/ALK4 receptor subsequently recruits and phosphorylates SMAD2 and SMAD3, which then bind to the coregulatory SMAD4, and the complex translocates into the nucleus where it regulates gene transcriptions. Activin bioactivity can be modulated by antagonists, such as Follistatin, FLRG (follistatin-related gene), InhBP (inhibin-binding protein), etc.

Text mining of the figure suggests these Homo sapiens genes: SMAD6, SMAD5, SMAD1, SMAD4, SMAD2, SMAD3, PPM1A, JUN, TNF, UNK
